An enzyme class
Reactions measured:
- Diphosphate + N-(5-Phospho-D-ribosyl)anthranilate <-> 5-Phospho-alpha-D-ribose 1-diphosphate + Anthranilate

EC 2.4.2.18, anthranilate phosphoribosyltransferase (SABIO-RK enzyme)
Other names: N-(5-phospho-D-ribosyl)-anthranilate:diphosphate phospho-alpha-D-ribosyltransferase; phosphoribosyl-anthranilate pyrophosphorylase; PRT; anthranilate 5-phosphoribosylpyrophosphate phosphoribosyltransferase; anthranilate phosphoribosylpyrophosphate phosphoribosyltransferase; phosphoribosylanthranilate pyrophosphorylase; phosphoribosylanthranilate transferase; anthranilate-PP-ribose-P phosphoribosyltransferase
Class: Transferases > Glycosyltransferases > Pentosyltransferases